# NR5A2, nuclear receptor subfamily 5, group A, member 2 (Macaca mulatta)

Lipid-related gene in the LIPID MAPS Proteome Database (LMP014440). Gene ID 709735. UniProt F7FQ78, F7FQ82.

Map Location: chromosome:1
Similarity: Belongs to the nuclear hormone receptor family.
Similarity: Contains nuclear receptor DNA-binding domain.
KEGG pathways: Maturity onset diabetes of the young
GO function: phospholipid binding (IEA); RNA polymerase II core promoter proximal region sequence-specific DNA binding (IEA); RNA polymerase II core promoter proximal region sequence-specific DNA binding transcription factor activity involved in positive regulation of transcription (IEA); steroid hormone receptor activity (IEA); zinc ion binding (IEA)
GO process: bile acid metabolic process (IEA); cholesterol homeostasis (IEA); positive regulation of viral genome replication (IEA); regulation of cell proliferation (IEA)
GO component: cytoplasm (IEA); nucleus (IEA)
Domains: Nuclear hormone receptor, ligand-binding; Nuclear hormone receptor, ligand-binding, core; Steroid hormone receptor; Steroidogenic_factor_1; Zinc finger, NHR/GATA-type; Zinc finger, nuclear hormone receptor-type